an N(4)-{beta-D-GlcNAc-(1->2)-alpha-D-Man-(1->3)-[alpha-Neu5Ac-(2->6)-beta-D-Gal-(1->4)-beta-D-GlcNAc-(1->2)-alpha-D-Man-(1->6)]-beta-D-Man-(1->4)-beta-D-GlcNAc-(1->4)-[alpha-L-Fuc-(1->6)]-beta-D-GlcNAc}-L-asparaginyl-[protein] + UDP-alpha-D-galactose = an N(4)-{beta-D-Gal-(1->4)-beta-D-GlcNAc-(1->2)-alpha-D-Man-(1->3)-[alpha-Neu5Ac-(2->6)-beta-D-Gal-(1->4)-beta-D-GlcNAc-(1->2)-alpha-D-Man-(1->6)]-beta-D-Man-(1->4)-beta-D-GlcNAc-(1->4)-[alpha-L-Fuc-(1->6)]-beta-D-GlcNAc}-L-asparaginyl-[protein] + UDP + H(+)
Rhea reaction RHEA:85259

Left side:
- an N(4)-{beta-D-GlcNAc-(1->2)-alpha-D-Man-(1->3)-[alpha-Neu5Ac-(2->6)-beta-D-Gal-(1->4)-beta-D-GlcNAc-(1->2)-alpha-D-Man-(1->6)]-beta-D-Man-(1->4)-beta-D-GlcNAc-(1->4)-[alpha-L-Fuc-(1->6)]-beta-D-GlcNAc}-L-asparaginyl-[protein]: GENERIC:20547; reactive part an N(4)-{beta-D-GlcNAc-(1->2)-alpha-D-Man-(1->3)-[alpha-Neu5Ac-(2->6)-beta-D-Gal-(1->4)-beta-D-GlcNAc-(1->2)-alpha-D-Man-(1->6)]-beta-D-Man-(1->4)-beta-D-GlcNAc-(1->4)-[alpha-L-Fuc-(1->6)]-beta-D-GlcNAc}-L-Asn residue (CHEBI:234307)
- UDP-alpha-D-galactose [UDP-α-D-galactose(2−)]: CHEBI:66914; formula C15H22N2O17P2, charge -2; SMILES O=c1ccn([C@@H]2O[C@H](COP(=O)([O-])OP(=O)([O-])O[C@H]3O[C@H](CO)[C@H](O)[C@H](O)[C@H]3O)[C@@H](O)[C@H]2O)c(=O)[nH]1
Right side:
- an N(4)-{beta-D-Gal-(1->4)-beta-D-GlcNAc-(1->2)-alpha-D-Man-(1->3)-[alpha-Neu5Ac-(2->6)-beta-D-Gal-(1->4)-beta-D-GlcNAc-(1->2)-alpha-D-Man-(1->6)]-beta-D-Man-(1->4)-beta-D-GlcNAc-(1->4)-[alpha-L-Fuc-(1->6)]-beta-D-GlcNAc}-L-asparaginyl-[protein]: GENERIC:20548; reactive part an N(4)-{beta-D-Gal-(1->4)-beta-D-GlcNAc-(1->2)-alpha-D-Man-(1->3)-[alpha-Neu5Ac-(2->6)-beta-D-Gal-(1->4)-beta-D-GlcNAc-(1->2)-alpha-D-Man-(1->6)]-beta-D-Man-(1->4)-beta-D-GlcNAc-(1->4)-[alpha-L-Fuc-(1->6)]-beta-D-GlcNAc}-L-Asn residue (CHEBI:234308)
- UDP [UDP(3−)]: CHEBI:58223; formula C9H11N2O12P2, charge -3; SMILES O=c1ccn([C@@H]2O[C@H](COP(=O)([O-])OP(=O)([O-])[O-])[C@@H](O)[C@H]2O)c(=O)[nH]1
- H(+) [hydron]: CHEBI:15378; formula H, charge 1; SMILES [H+]
Reaction SMILES (left to right): *N[C@@H](CC(=O)N[C@@H]1O[C@H](CO[C@]2([H])O[C@@H](C)[C@@H](O)[C@@H](O)[C@@H]2O)[C@@H](O[C@@H]2O[C@H](CO)[C@@H](O[C@@H]3O[C@H](CO[C@H]4O[C@H](CO)[C@@H](O)[C@H](O)[C@@H]4O[C@@H]4O[C@H](CO)[C@@H](O[C@@H]5O[C@H](CO[C@]6(C(=O)[O-])C[C@H](O)[C@@H](NC(C)=O)[C@]([H])([C@H](O)[C@H](O)CO)O6)[C@H](O)[C@H](O)[C@H]5O)[C@H](O)[C@H]4NC(C)=O)[C@@H](O)[C@H](O[C@H]4O[C@H](CO)[C@@H](O)[C@H](O)[C@@H]4O[C@@H]4O[C@H](CO)[C@@H](O)[C@H](O)[C@H]4NC(C)=O)[C@@H]3O)[C@H](O)[C@H]2NC(C)=O)[C@H](O)[C@H]1NC(C)=O)C(*)=O.O=C1C=CN([C@@H]2O[C@H](COP(=O)([O-])OP(=O)([O-])O[C@H]3O[C@H](CO)[C@H](O)[C@H](O)[C@H]3O)[C@@H](O)[C@H]2O)C(=O)N1>>*N[C@@H](CC(=O)N[C@@H]1O[C@H](CO[C@]2([H])O[C@@H](C)[C@@H](O)[C@@H](O)[C@@H]2O)[C@@H](O[C@@H]2O[C@H](CO)[C@@H](O[C@@H]3O[C@H](CO[C@H]4O[C@H](CO)[C@@H](O)[C@H](O)[C@@H]4O[C@@H]4O[C@H](CO)[C@@H](O[C@@H]5O[C@H](CO[C@]6(C(=O)[O-])C[C@H](O)[C@@H](NC(C)=O)[C@]([H])([C@H](O)[C@H](O)CO)O6)[C@H](O)[C@H](O)[C@H]5O)[C@H](O)[C@H]4NC(C)=O)[C@@H](O)[C@H](O[C@H]4O[C@H](CO)[C@@H](O)[C@H](O)[C@@H]4O[C@@H]4O[C@H](CO)[C@@H](O[C@@H]5O[C@H](CO)[C@H](O)[C@H](O)[C@H]5O)[C@H](O)[C@H]4NC(C)=O)[C@@H]3O)[C@H](O)[C@H]2NC(C)=O)[C@H](O)[C@H]1NC(C)=O)C(*)=O.O=C1C=CN([C@@H]2O[C@H](COP(=O)([O-])OP(=O)([O-])[O-])[C@@H](O)[C@H]2O)C(=O)N1.[H+]
Status: approved, chemically balanced.

Enzymes curated in Swiss-Prot (4 proteins, 4 organisms):
- Homo sapiens (Human): B4GALT1, Beta-1,4-galactosyltransferase 1 (P15291; physiological direction left-to-right; experimental; PMID:37632720)
- Bos taurus (Bovine): B4GALT1, Beta-1,4-galactosyltransferase 1 (P08037; physiological direction left-to-right; by similarity)
- Mus musculus (Mouse): B4galt1, Beta-1,4-galactosyltransferase 1 (P15535; physiological direction left-to-right; by similarity)
- Rattus norvegicus (Rat): B4galt1, Beta-1,4-galactosyltransferase 1 (P80225; physiological direction left-to-right; by similarity)

Literature: PMID:37632720
